Reaction catalysed:
- (1E,2Z)-3-hydroxy-5,9,17-trioxo-4,5:9,10-disecoandrosta-1(10),2-dien-4-oate + H2O = 3-[(3aS,4S,7aS)-7a-methyl-1,5-dioxo-octahydro-1H-inden-4-yl]propanoate + (2Z,4Z)-2-hydroxyhexa-2,4-dienoate + H(+)
Rhea reactions: (1E,2Z)-3-hydroxy-5,9,17-trioxo-4,5:9,10-disecoandrosta-1(10),2-dien-4-oate + H2O = 3-[(3aS,4S,7aS)-7a-methyl-1,5-dioxo-octahydro-1H-inden-4-yl]propanoate + (2Z,4Z)-2-hydroxyhexa-2,4-dienoate + H(+) (RHEA:32035)
Pathways recorded on its proteins:
- Lipid metabolism; steroid biosynthesis (3)

Swiss-Prot proteins (3 in 3 organisms):
- Mycobacterium tuberculosis (strain ATCC 25618 / H37Rv): hsaD (P9WNH5)
- Mycobacterium tuberculosis (strain CDC 1551 / Oshkosh): hsaD (P9WNH4)
- Rhodococcus jostii (strain RHA1): hsaD (Q9KWQ6)

This is EC 3.7.1.17, 4,5-9,10-diseco-3-hydroxy-5,9,17-trioxoandrosta-1(10),2-diene-4-oate hydrolase.
Class: Hydrolases (EC 3.-.-.-) > Acting on carbon-carbon bonds (EC 3.7.-.-) > In ketonic substances (EC 3.7.1.-)
Comments:
- The enzyme is involved in the bacterial degradation of the steroid ring structure, and is involved in degradation of multiple steroids, such as testosterone, cholesterol, and sitosterol.
